C1b-C8x:*-*:C1z+C8y-C8y+C8y; C1z-C8y:N1a-*:C1b+C2y+C5x-C8x+C8y+C8y; C8x-C8y:*-N4y:C8x+C8y-C8x+C8y; N1x-N5x:*-*:C2y+C5x-C8y+C8y; N2b-N4y:*-C8y:C1b+C2y-C1b+C8y
KEGG reaction class RC03533 (atom-type changes at the reaction centre, the different atoms and the matched atoms)

[Substrate-product pairs]
7,8-Didemethyl-8-hydroxy-5-deazariboflavin / 5-Amino-5-(4-hydroxybenzyl)-6-(D-ribitylimino)-5,6-dihydrouracil

[Reactions]
5-Amino-5-(4-hydroxybenzyl)-6-(D-ribitylimino)-5,6-dihydrouracil + S-Adenosyl-L-methionine <=> 7,8-Didemethyl-8-hydroxy-5-deazariboflavin + Ammonia + L-Methionine + 5'-Deoxyadenosine (R12162)

[Pathways]
Methane metabolism (rn00680)
Metabolic pathways (rn01100)
Microbial metabolism in diverse environments (rn01120)
Biosynthesis of cofactors (rn01240)

[Orthologs]
FO synthase [EC:2.5.1.147 4.3.1.32] (K11779)
7,8-didemethyl-8-hydroxy-5-deazariboflavin synthase [EC:4.3.1.32] (K11780)
